Abnormal, Foraging activity and behavior leads to Weakened, Colony
Key event relationship 1144, AOP-Wiki
Upstream event: Abnormal, Foraging activity and behavior
Downstream event: Weakened, Colony

Part of:
- Nicotinic acetylcholine receptor activation contributes to abnormal foraging and leads to colony death/failure 1 (AOP 77)
- Nicotinic acetylcholine receptor activation contributes to abnormal foraging and leads to colony loss/failure via abnormal role change within caste (AOP 88)
- Varroa mite infestation contributes to abnormal foraging leading to colony loss/failure (AOP 180)
- Weather event contributes abnormal foraging leading to colony loss/failure (AOP 182)
- Nosema infection increases energetic demands leading to colony loss/failure (AOP 183)